Reaction: Pimeloyl-ACP methyl ester + NADP(+) = Enoylpimeloyl-[acyl-carrier protein] methyl ester + NADPH
Not balanced or not checked.
Compounds:
- Pimeloyl-ACP methyl ester (MNXM1094009; biggM:pmlmeACP)
- NADP(+) (MNXM5; chebi:58349), C21H25N7O17P3, charge -3, SMILES NC(=O)C1=CC=C[N+]([C@@H]2O[C@H](COP(=O)([O-])OP(=O)([O-])OC[C@H]3O[C@@H](N4C=NC5=C4N=CN=C5N)[C@H](OP(=O)([O-])[O-])[C@@H]3O)[C@@H](O)[C@H]2O)=C1
- Enoylpimeloyl-[acyl-carrier protein] methyl ester (MNXM727025; biggM:epmeACP)
- NADPH (MNXM738702; chebi:57783), C21H26N7O17P3, charge -4, SMILES NC(=O)C1=CN([C@@H]2O[C@H](COP(=O)([O-])OP(=O)([O-])OC[C@H]3O[C@@H](N4C=NC5=C4N=CN=C5N)[C@H](OP(=O)([O-])[O-])[C@@H]3O)[C@@H](O)[C@H]2O)C=CC1

The same reaction in each source database:
- BiGG: Nicotinamide adenine dinucleotide phosphate + Pimeloyl-ACP methyl ester = Enoylpimeloyl-[acyl-carrier protein] methyl ester + H+ + Nicotinamide adenine dinucleotide phosphate - reduced

Names: Enoylpimeloyl-ACP methyl ester reduction

Source identifiers: BiGG PIMR
MetaNetX MNXR160750
